Pathway figure: Hippo signaling pathway is the only pathway enriched with up-regulated DEGs
Paper: PMC5347564
Automatic matches of the figure's words to Homo sapiens gene names (unchecked): APP, WG, EGFR, CIT
